Reaction: L-aspartate [side 1] + 3-sulfino-L-alanine [side 2] = L-aspartate [side 2] + 3-sulfino-L-alanine [side 1]
Mass and charge balanced. Transport between compartments.
Compounds:
- L-aspartate (MNXM1364497; chebi:29991), C4H6NO4, charge -1, SMILES [NH3+][C@@H](CC(=O)[O-])C(=O)[O-]
- 3-sulfino-L-alanine (MNXM1364516; chebi:61085), C3H6NO4S, charge -1, SMILES [NH3+][C@@H](CS(=O)[O-])C(=O)[O-]

The same reaction in each source database:
- BiGG: 3-Sulfino-L-alanine [cytosol] + L-Aspartate [mitochondrion] = L-Aspartate [cytosol] + 3-Sulfino-L-alanine [mitochondrion]
- Rhea: 3-sulfino-L-alanine(out) + L-aspartate(in) = 3-sulfino-L-alanine(in) + L-aspartate(out)
- VMH: 3-Sulfino-L-alanine [mitochondrion] + L-aspartate [cytosol] => 3-Sulfino-L-alanine [cytosol] + L-aspartate [mitochondrion]

Names: Cysteinesulfinate-aspartate mitochondrial shuttle

Source identifiers: BiGG 3SALAASPm, Rhea 70975, VMH 3SALAASPm
MetaNetX MNXR94977
